Organism: Homo sapiens
Category: Drug Action

## Compounds and other labels in the diagram
Nitrofurantoin

Pathway: Nitrofurantoin Drug Metabolism Action Pathway (PW144810)